DPP8 (dipeptidyl-peptidase 8)
Signalling relations curated in SPIKE. Organism: Homo sapiens.

- Interacts with: CXCL12 [PMID 18275857]; CXCL10 [PMID 18275857]; CXCL11 [PMID 18275857]